EC 3.5.2.12: 6-aminohexanoate-cyclic-dimer hydrolase

Class: Hydrolases (EC 3.-.-.-) > Acting on carbon-nitrogen bonds, other than peptide bonds (EC 3.5.-.-) > In cyclic amides (EC 3.5.2.-)
Reaction catalysed:
- 1,8-diazacyclotetradecane-2,9-dione + H2O = N-(6-aminohexanoyl)-6-aminohexanoate
Rhea reactions: 1,8-diazacyclotetradecane-2,9-dione + H2O = N-(6-aminohexanoyl)-6-aminohexanoate (RHEA:16225)
Comments:
- The cyclic dimer of 6-aminohexanoate is converted to the linear dimer.
Pathways recorded on its proteins:
- Xenobiotic degradation; nylon-6 oligomer degradation (2)

Swiss-Prot proteins (2 in 2 organisms):
- Paenarthrobacter ureafaciens: nylA (P13398)
- Pseudomonas sp. (strain NK87): nylA (P13397)
